# Nystatin Action Pathway (PW127397)

Organism: Homo sapiens
Category: Drug Action

## Compounds and other labels in the diagram
Ergosterol; Natamycin; Nystatin

## Summary
Nystatin is a polyene ionophore antifungal used to treat cutaneous, mucocutaneous, and gastrointestinal mycotic infections, particularly those caused by Candida species. It is one of the most effective antifungal agents synthesized by bacteria, in this case a strain of Streptomyces noursei, and is closely related to amphotericin B, differing only slightly in structure. As it undergoes very little absorption following oral or topical administration, nystatin's efficacy is limited to the treatment/prevention of cutaneous, mucocutaneous, and gastrointestinal fungal infections. Nystatin is available in oral formulations for the treatment and/or prevention of oral candidiasis (a.k.a. thrush), intestinal candidiasis, and anal candidiasis. It is indicated topically for the treatment of vulvovaginal candidiasis and other cutaneous candida infections. Nystatin is a channel-forming ionophore, meaning it exerts its therapeutic effect via formation of a membrane-spanning pore in the fungal plasma membrane. The formation of this pore results in a change in membrane permeability that allows for leakage of intracellular contents and the subsequent disruption of electrochemical gradients necessary for proper cell function. Selectivity for fungal cells over mammalian cells is due to nystatin’s greater binding affinity for ergosterol, a key sterol found in fungal cell walls, as opposed to its mammalian counterpart, cholesterol.

## References
PMID 7534361, PMID 29098221, PMID 22541068, PMID 21756054, PMID 16500971, PMID 29551534, PMID 29126136